Pathway: thiamine diphosphate biosynthesis
Organism: Clostridium botulinum (strain Hall / ATCC 3502 / NCTC 13319 / Type A)

Class: Cofactor biosynthesis

Member: Phosphomethylpyrimidine synthase, gene thiC (CBO2911), UniProt A5I5Z5, EC 4.1.99.17
  5-amino-1-(5-phospho-beta-D-ribosyl)imidazole + S-adenosyl-L-methionine = 4-amino-2-methyl-5-(phosphooxymethyl)pyrimidine + CO + 5'-deoxyadenosine + formate + L-methionine + 3 H(+) [RHEA:24840]
  Cofactors: [4Fe-4S] cluster
  Function: Catalyzes the synthesis of the hydroxymethylpyrimidine phosphate (HMP-P) moiety of thiamine from aminoimidazole ribotide (AIR) in a radical S-adenosyl-L-methionine (SAM)-dependent reaction.
  Evidence for the pathway: by sequence model

Sub-pathway: 4-methyl-5-(2-phosphoethyl)-thiazole from 5-(2-hydroxyethyl)-4-methylthiazole
Step 1 of 1: Hydroxyethylthiazole kinase 1, gene thiM1 (CBO0450), UniProt A5HYZ4, EC 2.7.1.50
  5-(2-hydroxyethyl)-4-methylthiazole + ATP = 4-methyl-5-(2-phosphooxyethyl)-thiazole + ADP + H(+) [RHEA:24212]
  Cofactors: Mg(2+)
  Function: Catalyzes the phosphorylation of the hydroxyl group of 4-methyl-5-beta-hydroxyethylthiazole (THZ).
  Evidence for the pathway: by sequence model
Step 1 of 1: Hydroxyethylthiazole kinase 2, gene thiM2 (CBO2253), UniProt A5I421, EC 2.7.1.50
  5-(2-hydroxyethyl)-4-methylthiazole + ATP = 4-methyl-5-(2-phosphooxyethyl)-thiazole + ADP + H(+) [RHEA:24212]
  Cofactors: Mg(2+)
  Function: Catalyzes the phosphorylation of the hydroxyl group of 4-methyl-5-beta-hydroxyethylthiazole (THZ).
  Evidence for the pathway: by sequence model

Sub-pathway: thiamine phosphate from 4-amino-2-methyl-5-diphosphomethylpyrimidine and 4-methyl-5-(2-phosphoethyl)-thiazole
Step 1 of 1: Thiamine-phosphate synthase, gene thiE (CBO0449), UniProt A5HYZ3, EC 2.5.1.3
  2-[(2R,5Z)-2-carboxy-4-methylthiazol-5(2H)-ylidene]ethyl phosphate + 4-amino-2-methyl-5-(diphosphooxymethyl)pyrimidine + 2 H(+) = thiamine phosphate + CO2 + diphosphate [RHEA:47844]
  2-(2-carboxy-4-methylthiazol-5-yl)ethyl phosphate + 4-amino-2-methyl-5-(diphosphooxymethyl)pyrimidine + 2 H(+) = thiamine phosphate + CO2 + diphosphate [RHEA:47848]
  4-methyl-5-(2-phosphooxyethyl)-thiazole + 4-amino-2-methyl-5-(diphosphooxymethyl)pyrimidine + H(+) = thiamine phosphate + diphosphate [RHEA:22328]
  Cofactors: Mg(2+)
  Evidence for the pathway: by sequence model
